Network: HCMV gB to EGFR-RAS-ERK signaling pathway
KEGG network element N00392, Homo sapiens
Type: Pathogen

[Definition]
UL55 -> EGFR

[Steps]
(1) UL55 (gB) activates EGFR.

[Perturbants]
* K22773 (UL55)  gB; Betaherpesvirinae envelope glycoprotein B

[Genes]
* EGFR; epidermal growth factor receptor (GeneID 1956)

[Network maps]
* Human cytomegalovirus (HCMV) (nt06167)

[Pathways]
* Human cytomegalovirus infection (hsa05163)

[Diseases]
* Cytomegalovirus infection (H00368)

[References]
* Cinatl J et al. Molecular mechanisms of the modulatory effects of HCMV infection in tumor cell biology. Trends Mol Med 10:19-23 (2004) doi:10.1016/j.molmed.2003.11.002
* Murray MJ et al. Navigating the Host Cell Response during Entry into Sites of Latent Cytomegalovirus Infection. Pathogens 7:30 (2018) doi:10.3390/pathogens7010030
